Glycine, Serine, and Threonine Metabolism in Homo sapiens
Subsystem of RECON1, a genome-scale metabolic model of Homo sapiens. It holds 30 reactions and 25 genes.

1. Aminoacetone:oxygen oxidoreductase(deaminating)(flavin-containing) (AACTOOR), EC 1.4.3.4, 1.4.3.21, 1.4.3.6
   Aminoacetone + H2O + O2 → Hydrogen peroxide + Methylglyoxal + Ammonium  (cytosol)
   Genes: AOC3

2. Aldose reductase (ALR), EC 1.2.1.19, 1.2.1.49, 1.2.1.23
   H2O + Methylglyoxal + NADP+ → 2 H+ + NADPH + Pyruvate  (cytosol)
   Genes: AKR1B1

3. Betaine-aldehyde dehydrogenase (BETALDHx), EC 1.2.1.8
   Betaine aldehyde + H2O + NAD+ → Glycine betaine + 2 H+ + NADH  (cytosol)
   Genes: ALDH9A1

4. Betaine-homocysteine S-methyltransferase (BHMT), EC 2.1.1.5
   Glycine betaine + L-Homocysteine → N,N-Dimethylglycine + L-Methionine  (cytosol)
   Genes: BHMT2 or BHMT

5. Choline dehydrogenase (FAD acceptor), mitochondrial (CHOLD2m), EC 1.1.99.1
   Choline + FAD → Betaine aldehyde + FADH2  (mitochondria)
   Genes: CHDH

6. Betaine-aldehyde dehydrogenase, mitochondrial (BETALDHxm), EC 1.2.1.8
   Betaine aldehyde + H2O + NAD+ → Glycine betaine + 2 H+ + NADH  (mitochondria)

7. Dimethylglycine dehydrogenase, mitochondrial (DMGDHm)
   N,N-Dimethylglycine + FAD + H2O → FADH2 + Formaldehyde + Sarcosine  (mitochondria)
   Genes: DMGDH

8. Glycine hydroxymethyltransferase  reversible  mitochondrial (GHMT2rm), EC 2.1.2.1
   L-Serine + 5,6,7,8-Tetrahydrofolate ⇌ Glycine + H2O + 5,10-Methylenetetrahydrofolate  (mitochondria)
   Genes: SHMT2

9. 5 aminolevulinate synthase (ALASm), EC 2.3.1.37
   Glycine + H+ + Succinyl-CoA → 5-Amino-4-oxopentanoate + CO2 + CoA  (mitochondria)
   Genes: ALAS1 or ALAS1 or ALAS2 or GCAT

10. Glycine cleavage complex  lipoamide   mitochondrial (GCC2am), EC 1.4.4.2
   Glycine + H+ + Lipoamide ⇌ S aminomethyldihydrolipoamide + CO2  (mitochondria)
   Genes: DLD and GCSH and GLDC and AMT

11. Glycine cleavage system  lipoamide  irreversible  mitochondrial (GCC2bim), EC 2.1.2.10
   S aminomethyldihydrolipoamide + 5,6,7,8-Tetrahydrofolate → Dihydrolipoamide + 5,10-Methylenetetrahydrofolate + Ammonium  (mitochondria)
   Genes: GLDC and GCSH and AMT and DLD

12. Glycine cleavage complex  lipoamide   mitochondrial (GCC2cm), EC 1.8.1.4
   Dihydrolipoamide + NAD+ ⇌ H+ + Lipoamide + NADH  (mitochondria)
   Genes: DLD and GLDC and GCSH and AMT

13. Glycine cleavage complex  lipoylprotein   mitochondrial (GCCam), EC 1.4.4.2
   Glycine + H+ + Lipoylprotein ⇌ S Aminomethyldihydrolipoylprotein + CO2  (mitochondria)
   Genes: GCSH and GLDC and AMT and DLD

14. Glycine cleavage complex  lipoylprotein  irreversible  mitochondrial (GCCbim), EC 2.1.2.10
   S Aminomethyldihydrolipoylprotein + 5,6,7,8-Tetrahydrofolate → Dihydrolipolprotein + 5,10-Methylenetetrahydrofolate + Ammonium  (mitochondria)
   Genes: DLD and GCSH and GLDC and AMT

15. Glycine cleavage complex  lipoylprotein   mitochondrial (GCCcm), EC 1.8.1.4
   Dihydrolipolprotein + NAD+ ⇌ H+ + Lipoylprotein + NADH  (mitochondria)
   Genes: DLD and GCSH and GLDC and AMT

16. Glycine C-acetyltransferase (GLYATm), EC 2.3.1.29, 2.3.1.37
   Acetyl-CoA + Glycine ⇌ L-2-Amino-3-oxobutanoate + CoA  (mitochondria)
   Genes: GCAT

17. L-2-amino-3-oxobutanoate decarboxylation, mitochondrial  (spontaneous) (AOBUTDsm), EC 1.1.1.381
   L-2-Amino-3-oxobutanoate + H+ → Aminoacetone + CO2  (mitochondria)

18. Phosphoglycerate dehydrogenase (PGCD), EC 1.1.1.95
   3-Phospho-D-glycerate + NAD+ → 3-Phosphohydroxypyruvate + H+ + NADH  (cytosol)
   Genes: PHGDH

19. Phosphoserine transaminase (PSERT), EC 2.6.1.52
   3-Phosphohydroxypyruvate + L-Glutamate → 2-Oxoglutarate + O-Phospho-L-serine  (cytosol)
   Genes: PSAT1 or PSAT1

20. Phosphoserine phosphatase (L-serine) (PSP_L), EC 3.1.3.3
   H2O + O-Phospho-L-serine → Phosphate + L-Serine  (cytosol)
   Genes: PSPHP1 or PSPH

21. Glycine hydroxymethyltransferase, reversible (GHMT2r), EC 2.1.2.1
   L-Serine + 5,6,7,8-Tetrahydrofolate ⇌ Glycine + H2O + 5,10-Methylenetetrahydrofolate  (cytosol)
   Genes: SHMT1 or SHMT1

22. Glycine N-methyltransferase (GNMT), EC 2.1.1.156, 2.1.1.162, 2.1.1.20
   S-Adenosyl-L-methionine + Glycine → S-Adenosyl-L-homocysteine + H+ + Sarcosine  (cytosol)
   Genes: GNMT

23. L-Serine hydro-lyase (SERHL), EC 4.3.1.17
   L-Serine → 2-Aminoacrylate + H2O  (cytosol)
   Genes: SDS

24. 2-Aminoacrylate hydrolysis (2AMACHYD), EC 4.3.1.17
   2-Aminoacrylate + H2O → Ammonium + Pyruvate  (cytosol)

25. Sarcosine oxidase, peroxisomal (SARCOXp), EC 1.5.3.1
   H2O + O2 + Sarcosine → Formaldehyde + Glycine + Hydrogen peroxide  (peroxisome/glyoxysome)
   Genes: PIPOX

26. Glycine oxidase, perixosomal (GLYOp), EC 1.4.3.19, 1.4.3.3
   Glycine + H2O + O2 → Glyoxylate + Hydrogen peroxide + Ammonium  (peroxisome/glyoxysome)

27. Serine-pyruvate aminotransferase (irreversible), peroxisomal (SPTix), EC 2.6.1.51
   Pyruvate + L-Serine → L-Alanine + Hydroxypyruvate  (peroxisome/glyoxysome)
   Genes: AGXT

28. Threonine synthase (THRS), EC 4.2.3.1
   H2O + O-Phospho-L-homoserine → Phosphate + L-Threonine  (cytosol)
   Genes: THNSL1

29. L-threonine deaminase (THRD_L), EC 4.3.1.19
   L-Threonine → 2-Oxobutanoate + Ammonium  (cytosol)
   Genes: SDS

30. 2-Oxobutanoate dehydrogenase, cytosolic (OBDHc)
   2-Oxobutanoate + CoA + NAD+ → CO2 + NADH + Propanoyl-CoA  (cytosol)

Genes: AOC3, AKR1B1, ALAS1, ALAS2, GCAT, ALDH9A1, BHMT2, BHMT, CHDH, DMGDH, DLD, GCSH, GLDC, AMT, SHMT1, SHMT2, GNMT, PHGDH, PSAT1, PSPHP1, PSPH, SDS, PIPOX, AGXT, THNSL1